Candidate Homo sapiens genes, from OCR of the figure and alias matching: CD59, CD4, MASP1, FH, THSD7A, HTRA1

Caption: Mechanism of podocyte injury in Heymann nephritis (A) and primary membranous nephropathy (B) Created with BioRender.com. GBM, glomerular basement membrane; ROS, reactive oxygen species; cPLA2, cytosolic phospholipase A2; PGE2, prostaglandin E2; TxA2, thromboxane A2; COX, cyclo-oxygenase; AA, arachidonic acid; ER, endoplasmic reticulum; RAP, receptor associated protein; Treg, regulatory T cell; Th1, CD4+ T helper-1 cell; Tfh, CD4+ T follicular helper cell; FH, fumarate hydratase; WT-1, Wilms tumor-1; PLA2R, M-type phospholipase A2 receptor 1; C3aR, C3a receptor; C5aR, C5a receptor; MBL, mannan-binding lectin; MASP, mannan-binding lectin serine protease; ZO-1, zonula occludens-1; THSD7A, thrombospondin type-1 domain-containing protein 7A; NELL1, neural epidermal growth factor-like 1 protein; Sema3B, semaphorin 3B; PCDH7, protocadherin 7; HTRA1, high temperature requirement A serine peptidase 1; NTNG1, netrin G1; Th2, CD4+ T helper-2 cell; Th17, CD4+ T helper-17 cell; IFN-γ, interferon-γ; *cognate antigen for anti-NELL1, anti-Sema3B, anti-PCDH7, anti-serine protease HTRA1, and anti-NTNG1 autoantibodies respectively. (A): 1. In Heymann nephritis, anti-Fx1A antibodies bind primarily to megalin on podocytes and activate the classical complement pathway (via the IgG2b subclass). 2. Anti-RAP antibodies are also detected and may represent epitope spreading due to the association between megalin and RAP, which assists the transport of megalin from ER to cell surface. 3. Complement activation may be potentially exacerbated by binding of anti-Fx1A antibodies to complement regulatory proteins Crry and CD59. 4. Sublethal C5b-9 injury causes intracellular calcium influx, activating cPLA2, which hydrolyzes membrane phospholipids of the podocyte, ER and nuclear envelope. This causes ER stress, generation of ROS, disruption of the slit diaphragm protein nephrin, and release of AA with subsequent COX-mediated generation of prostanoids (PGE2, TxA2) that increase glomerular filtration pressure, exacerbating proteinuria. Glomerular IgG and complement deposition attract glomerular infiltrates of CD8+ T cells, Th1 cells, and macrophages, potentially via the IgG Fc receptor and anaphylatoxins C3a/C5a. 5. Autoantibody production in Heymann nephritis is at least in part dependent on Qa-1-expressing Tfh cells, which are inhibited by CD8+ Tregs. (B): 1. In primary membranous nephropathy (PMN), autoantibodies are predominantly directed against PLA2R, and 2. less commonly against THSD7A, 3. NELL1, PCDH7, serine protease HTRA1 and NTNG1, except in pediatric PMN where Sema3B is the most common podocyte antigen targeted by autoantibodies. 4. Increased B cells and Tfh cells are observed, which interact in the germinal center of lymph nodes to induce differentiation of B cells into high-affinity antibody-producing plasma cells. Autoantibodies in PMN are primarily of the IgG4 subclass, potentially due to Th2-mediated IL-4 production. Loss of tolerance to podocyte antigens such as PLA2R may be due to loss of thymus-derived podocyte antigen-specific Tregs. 5. Glycosylated anti-PLA2R IgG4 bind the MBL/MASP-1/2 complex to activate the lectin complement pathway. 6. This causes activation of C3aR and C5aR as well as deposition of C5b-9, which activates cathepsin L- and an aspartic protease-mediated proteolysis of the actin cytoskeleton protein synaptopodin and slit diaphragm protein NEPH1 respectively. Anti-PLA2R antibody-containing serum is also associated with reduced FH, impaired autophagy and reduced adhesion to the GBM, though it is unclear whether these effects are mediated via complement activation. 7. Impairment in autophagy results in internalization of nephrin and the actin cytoskeleton protein α-actinin-4. 8. Reduced FH leads to intracellular fumarate accumulation, which is associated with increased generation of ROS, reduced slit diaphragm protein ZO-1 and reduced transcription of WT-1, which normally activates the expression of podocyte proteins nephrin and podocalyxin. The mechanisms of podocyte injury of other autoantibodies associated with PMN remain incompletely understood.
Paper: Membranous nephropathy: Clearer pathology and mechanisms identify potential strategies for treatment. Edmund Y. M. Chung, et al. Front Immunol. 2022;13:1036249. PMC9667740, F1
Pathway figure: Membranous nephropathy: Clearer pathology and mechanisms identify potential strategies for treatment
